IZUMO4 (Homo sapiens): relations recorded in Comparative Toxicogenomics Database
This database curates links between chemicals and genes. Its gene-to-gene pairs are inferred by rule, often only because both genes are linked to the same chemical, so the cited papers may not show a direct effect.

IZUMO4 has its expression controlled by TGFB1 [PMID 30165855].
IZUMO4 is affected by 17beta-estradiol [PMID 30165855]; Arsenic [PMID 32525701]; Resveratrol [PMID 23557933]; acrylamide [PMID 32763439]; bis(2-ethylhexyl) phthalate [PMID 31163220]; cisplatin [PMID 27392435]; methyl methanesulfonate [PMID 23649840]; sodium arsenite [PMID 34032870]; sunitinib [PMID 31533062]; valproic acid [PMID 29154799]; zoledronic acid [PMID 24714768].